MNXR111771: R08200

Reaction: 3-phosphonopyruvate (MNXM1215) + H2O (WATER) = H(+) (MNXM1) + pyruvate (MNXM23) + phosphate (MNXM9)
Mass and charge balanced.
Compounds:
- 3-phosphonopyruvate (MNXM1215; chebi:71402), C3H3O6P, charge -2, SMILES O=C([O-])C(=O)CP(=O)([O-])O
- H2O (WATER; mnx:WATER), H2O, charge 0, SMILES [H]O[H]
- H(+) (MNXM1; mnx:PROTON), H, charge 1, SMILES [H+]
- pyruvate (MNXM23; chebi:15361), C3H3O3, charge -1, SMILES CC(=O)C(=O)[O-]
- phosphate (MNXM9; chebi:43474), HO4P, charge -2, SMILES [H]OP(=O)([O-])[O-]
EC numbers: 3.11.1.3 (phosphonopyruvate hydrolase)

The same reaction in each source database:
- KEGG R08200: 3-Phosphonopyruvate + H2O <=> Pyruvate + Orthophosphate
- MetaCyc 3.11.1.3-RXN: 3-phosphonopyruvate + H2O = H+ + pyruvate + phosphate
- Rhea 16673: 3-phosphonopyruvate + H2O = pyruvate + phosphate + H(+)
- SABIO-RK 10262: H2O + 3-Phosphonopyruvate = Pyruvate + Phosphate
- ModelSEED rxn11734 (R08200; PPH; phosphonopyruvate hydrolase): H2O + 3-Phosphonopyruvate = Phosphate + Pyruvate + H+
